Nkain2 (MGI:MGI:1923447)
Organism: Mus musculus
Type: Gene Ontology causal activity model

Other statements:
- Nkain2 (located in plasma membrane) [direct assay: PMID 17606467]